HMG20A (high mobility group 20A)
Signalling relations curated in SPIKE. Organism: Homo sapiens.

Interacts with: DTNB (IP) [PMID 16189514]; MAGOHB (Y2H) [PMID 16189514]; CCNK (IP) [PMID 16189514, 16713569]; RBM7 (IP) [PMID 16189514]; HPCAL1 (IP) [PMID 16189514, 16713569]; SMAD4 (IP) [PMID 15231748, 16189514]; TESC (Y2H) [PMID 16189514, 17145710]; HMG20A (Y2H) [PMID 16189514]; HMG20A (Y2H) [PMID 16189514]; ARHGAP19 (IP) [PMID 16713569]